Organism: Homo sapiens
Type: enzyme
Location: Peripheral membrane protein; Mitochondrion inner membrane; Matrix side
General function: Involved in NADH dehydrogenase (ubiquinone) activity
Specific function: Accessory subunit of the mitochondrial membrane respiratory chain NADH dehydrogenase (Complex I), that is believed not to be involved in catalysis. Complex I functions in the transfer of electrons from NADH to the respiratory chain. The immediate electron acceptor for the enzyme is believed to be ubiquinone

Associated metabolites:
NADH

References:
PMID 15489334, PMID 11042152, PMID 9878551, PMID 12611891, PMID 19892738

Protein: NADH dehydrogenase [ubiquinone] 1 beta subcomplex subunit 2, mitochondrial (gene NDUFB2, UniProt O95178, HMDBP00136, locus 7q34); also called CI-AGGG, Complex I-AGGG, NADH-ubiquinone oxidoreductase AGGG subunit